# xpaC to yabC operon

Organism: Bacillus subtilis 168
Source: SubtiWiki

Genes in order:
1. xpaC (BSU_00250): unknown
2. yaaN (BSU_00260): unknown
3. yaaO (BSU_00270): putative arginine decarboxylase
4. tmk (BSU_00280): thymidylate kinase
5. darA (BSU_00290): c-di-AMP-binding PII-like protein
6. yaaR (BSU_00300): unknown
7. holB (BSU_00310): DNA polymerase III (delta subunit)
8. yaaT
9. yabA (BSU_00330): negative regulator of replication initiation
10. yabB
11. yazA (BSU_00350): unknown
12. yabC (BSU_00360): 16S rRNA methyltransferase

Sigma factor: sigK, sigW
